SLFN12L (Homo sapiens): relations recorded in Comparative Toxicogenomics Database

SLFN12L is affected by (+)-catechin [PMID 24763279]; 1-chloro-2,4-dinitrobenzene; Resveratrol [PMID 23557933]; S-(1,2-dichlorovinyl)-L-cysteine [PMID 35811015]; aflatoxin B1 [PMID 27153756]; benzo[a]pyrene [PMID 27901495]; cadmium atom [PMID 24376830]; lipopolysaccharide [PMID 35811015]; methylarsonous acid [PMID 24625837].